caffeine (Homo sapiens): relations recorded in Comparative Toxicogenomics Database

caffeine is used to produce 1,7-dimethylxanthine [PMID 8553685].